Reaction: S-adenosyl-L-homocysteine (MNXM1102167) + N(5)-methyl-arginine residue (MNXM163435) + 2 H(+) (MNXM1) = S-adenosyl-L-methionine (MNXM1363767) + Protein-L-Arginines (MNXM680854)
Mass and charge balanced.
Compounds:
- S-adenosyl-L-homocysteine (MNXM1102167; chebi:57856), C14H20N6O5S, charge 0, SMILES NC1=NC=NC2=C1N=CN2[C@@H]1O[C@H](CSCC[C@H]([NH3+])C(=O)[O-])[C@@H](O)[C@H]1O
- N(5)-methyl-arginine residue (MNXM163435; chebi:88222), C7H15N4O*2, charge 1, SMILES [*]N[C@@H](CCCN(C)C(N)=[NH2+])C([*])=O
- H(+) (MNXM1; mnx:PROTON), H, charge 1, SMILES [H+]
- S-adenosyl-L-methionine (MNXM1363767; chebi:59789), C15H23N6O5S, charge 1, SMILES C[S+](CC[C@H]([NH3+])C(=O)[O-])C[C@H]1O[C@@H](N2C=NC3=C2N=CN=C3N)[C@H](O)[C@@H]1O
- Protein-L-Arginines (MNXM680854; seedM:cpd27935), C6H14N4O*2, charge 2, SMILES [*][NH2+][C@@H](CCCNC(N)=[NH2+])C([*])=O

The same reaction in each source database:
- ModelSEED: S-Adenosyl-L-methionine + Protein-L-Arginines = S-Adenosyl-homocysteine + H+ + Protein-N5-methyl-arginine

Names: type IV protein arginine methyltransferase
EC numbers: 2.1.1.322 (type IV protein arginine methyltransferase)
Source identifiers: ModelSEED rxn41364
MetaNetX MNXR184009
